Reaction: D-aspartate + Carboxylates = an N-acyl-D-aspartate + H2O
Not balanced or not checked.

The same reaction in each source database:
- ModelSEED: H2O + N-ACYL-D-ASPARTATE = D-Aspartate + Carboxylates

Names: N-acyl-D-aspartate amidohydrolase; 3.5.1.83-RXN.c; N-acyl-D-aspartate deacylase
EC numbers: 3.5.1.83 (N-acyl-D-aspartate deacylase)
Source identifiers: ModelSEED rxn18173
MetaNetX MNXR174506
